Pathway: biotin biosynthesis
Organism: Nitratidesulfovibrio vulgaris (strain DP4) (Desulfovibrio vulgaris)

Class: Cofactor biosynthesis

Sub-pathway: biotin from 7,8-diaminononanoate
Step 2 of 2: Biotin synthase, gene bioB (Dvul_0690), UniProt A1VB97, EC 2.8.1.6
  (4R,5S)-dethiobiotin + (sulfur carrier)-SH + 2 reduced [2Fe-2S]-[ferredoxin] + 2 S-adenosyl-L-methionine = (sulfur carrier)-H + biotin + 2 5'-deoxyadenosine + 2 L-methionine + 2 oxidized [2Fe-2S]-[ferredoxin] [RHEA:22060]
  Cofactors: [4Fe-4S] cluster, [2Fe-2S] cluster
  Evidence for the pathway: by sequence model
